AOC3
Organism: Homo sapiens
Protein name: Amine oxidase [copper-containing] 3

Ligands in cell-cell communication lists:
SIGLEC10 (Sialic acid-binding Ig-like lectin 10): listed by ConnectomeDB2025; PMID 19861682